Reaction: Mandelaldoxime <-> H2O + Mandelonitrile (SABIO-RK)

Rhodococcus globerulus: Ammonia-lyases (EC 4.3.1), oxd (Q76EV4). Source: A gene cluster responsible for alkylaldoxime metabolism coexisting with nitrile hydratase and amidase in Rhodococcus globerulus A-4 (PMID 14556637).
  Mandelaldoxime => H2O + Mandelonitrile; recombinant; pH 7, 30 °C; Vmax/Km(Mandelaldoxime) 0.00295 katal M^-1 g^-1, Vmax 9.534e-06 katal g^-1, Km(Mandelaldoxime) 0.00332 M, concentration(Mandelaldoxime) 0.005 M